A biochemical reaction

[Equation]
ATP + Carbamate <=> ADP + Carbamoyl phosphate

[Compounds]
ATP (C00002, C10H16N5O13P3)
ADP (C00008, C10H15N5O10P2)
Carbamoyl phosphate (C00169, CH4NO5P)
Carbamate (C01563, CH3NO2)

[Substrate-product pairs]
ATP / ADP (RC00002)
Carbamoyl phosphate / Carbamate (RC00043)

[Pathways]
Nitrogen metabolism (map00910)
Metabolic pathways (map01100)

The reaction described above: ATP:carbamate phosphotransferase
KEGG reaction R01395

[Enzymes]
carbamate kinase (EC 2.7.2.2)
carbamoyl-phosphate synthase (glutamine-hydrolysing) (EC 6.3.5.5)

[Orthologs]
carbamate kinase (arcC, K00926): E. coli yahI, ybcF, yqeA
carbamoyl-phosphate synthase (K01954)
carbamoyl-phosphate synthase large subunit (carB, CPA2, K01955): budding yeast CPA2; Arabidopsis CARB; E. coli carB
carbamoyl-phosphate synthase small subunit (carA, CPA1, K01956): budding yeast CPA1; Arabidopsis CARA; E. coli carA
carbamoyl-phosphate synthase / aspartate carbamoyltransferase / dihydroorotase (CAD, K11540): human CAD
carbamoyl-phosphate synthase / aspartate carbamoyltransferase (URA2, K11541): budding yeast URA2

[Comment]
the first step of the two-step reaction (see R00150, R01395+R12185)
the last step of the multi-step reaction (see R00575, R00256+R10948+R10949+R01395)

[Cross-references]
RHEA: 30758
